LAI-1-mediated intra-species and inter-kingdom signaling of Legionella pneumophila
Intra-Species and Inter-Kingdom Signaling of Legionella pneumophila. Ramon Hochstrasser, et al. Front Microbiol. 2017;8:79. PMC5289986, F1

LAI-1-mediated intra-species and inter-kingdom signaling of Legionella pneumophila. The amoebae-resistant opportunistic pathogen L. pneumophila colonizes different niches in the environment, including biofilms and protozoa. L. pneumophila employs a bi-phasic life cycle, alternating between a replicative and a stationary/transmissive phase. As a major regulator of the growth phase switch L. pneumophila employs the Lqs system, which produces, detects, and responds to the AHK (α-hydroxyketone) signaling molecule LAI-1 (Legionella autoinducer-1; 3-hydroxypentadecane-4-one). The Lqs system comprises the autoinducer synthase LqsA, the sensor kinases LqsS and LqsT, as well as the response regulator LqsR. The system regulates the bacterial growth phase switch, virulence, motility, filaments, and competence. LAI-1 not only promotes bacterial cell–cell communication and quorum sensing, but also modulates the migration of eukaryotic cells through a pathway requiring the scaffold protein IQGAP1, the small GTPase Cdc42 and its activator ARHGEF9. The eukaryotic LAI-1 receptor(s) is/are unknown [?]. Solid and dashed lines represent known/direct or hypothetical/indirect pathways, respectively.

Automatic matches of the figure's words to Homo sapiens gene names (unchecked): CDC42, ACTG2, IQGAP1, ACTC1, ACTG1, ACTB, ACTA1, ACTA2
